DOK6
Organism: Homo sapiens
Identifier: Q6PKX4
Protein name: Docking protein 6

Regulation collected from pathway and interaction resources:
- RET (Proto-oncogene tyrosine-protein kinase receptor Ret) activates DOK6 [HPRD, PhosphoPoint, SIGNOR, SignaLink3, Wang; PMID 15286081, 18988627, 21071413, 23331499]
- EGFR (Epidermal growth factor receptor) acts on DOK6 [DOMINO, PhosphoPoint, SPIKE; PMID 16273093]
- ERBB2 (Receptor tyrosine-protein kinase erbB-2) acts on DOK6 [DOMINO, PhosphoPoint, SPIKE; PMID 16273093]
- Signalling regulators without a cited paper, each activates DOK6: SRC [Wang]

Intercellular roles and location: intracellular
SignaLink pathways: Receptor tyrosine kinase